crp regulon (part 2 of 2)
Escherichia coli K-12 MG1655, CoryneRegNet 7

Regulator gene: b3357, DNA-binding transcriptional dual regulator CRP

- glpD (b3426), aerobic glycerol 3-phosphate dehydrogenase: site TAGAGTGATATGTATAACATTA, experimental (RegulonDB)
Operon starting at b3438
  - gntK (b3437), D-gluconate kinase, thermostable: site AAGTGTGAGCTACTTCAAATTT, experimental (RegulonDB)
Operon starting at b0347
  - mhpC (b0349), 2-hydroxy-6-ketonona-2,4-dienedioate hydrolase: experimental (RegulonDB)
  - mhpF (b0351), acetaldehyde dehydrogenase (acetylating) MhpF: experimental (RegulonDB)
  - mhpB (b0348), 3-carboxyethylcatechol 2,3-dioxygenase: experimental (RegulonDB)
  - mhpE (b0352), 4-hydroxy-2-oxovalerate aldolase: experimental (RegulonDB)
  - mhpA (b0347), 3-(3-hydroxyphenyl)propanoate hydroxylase: site TTCTGCATATTAATTGACATTT, experimental (RegulonDB)
  - mhpD (b0350), 2-hydroxypentadienoate hydratase: experimental (RegulonDB)
Operon starting at b3425
  - glpR (b3423), pseudo: experimental (RegulonDB)
  - glpE (b3425), thiosulfate sulfurtransferase GlpE: site TAATGTTATACATATCACTCTA, experimental (RegulonDB)
  - glpG (b3424), rhomboid protease GlpG: experimental (RegulonDB)
Operon starting at b3118
  - tdcD (b3115), propionate kinase: experimental (RegulonDB)
  - tdcC (b3116), threonine/serine:H(+) symporter TdcC: experimental (RegulonDB)
  - tdcE (b3114), 2-oxobutanoate formate-lyase/pyruvate formate-lyase 4: experimental (RegulonDB)
  - tdcA (b3118), DNA-binding transcriptional activator TdcA: site ATATGTGCGACCACTCACAAAT, experimental (RegulonDB)
  - tdcG (b4471), L-serine deaminase III: experimental (RegulonDB)
  - tdcB (b3117), catabolic threonine dehydratase: experimental (RegulonDB)
  - tdcF (b3113), putative enamine/imine deaminase: experimental (RegulonDB)
- gntT (b3415), high-affinity gluconate transporter: site TAATATGACCAACCTCTCATAA, experimental (RegulonDB)
- malT (b3418), DNA-binding transcriptional activator MalT: site AATTGTGACACAGTGCAAATTC, experimental (RegulonDB)
- mdh (b3236), malate dehydrogenase: site AGAATGTGTAGTCACGCAAGTT, experimental (RegulonDB)
Operon starting at b0432
  - cyoD (b0429), cytochrome bo3 subunit 4: experimental (RegulonDB)
  - cyoC (b0430), cytochrome bo3 subunit 3: experimental (RegulonDB)
  - cyoE (b0428), heme O synthase: experimental (RegulonDB)
  - cyoB (b0431), cytochrome bo3 subunit 1: experimental (RegulonDB)
  - cyoA (b0432), cytochrome bo3 subunit 2: site TACTGTAAACATGATTAAATTC and CAATGTGAAATAAAACAATTAT, experimental (RegulonDB)
Operon starting at b0040
  - caiD (b0036), crotonobetainyl-CoA hydratase: experimental (RegulonDB)
  - caiB (b0038), gamma-butyrobetainyl-CoA:carnitine CoA transferase: experimental (RegulonDB)
  - caiA (b0039), crotonobetainyl-CoA reductase: experimental (RegulonDB)
  - caiT (b0040), L-carnitine:gamma-butyrobetaine antiporter: site TTCTGTGATTGGTATCACATTT, experimental (RegulonDB)
  - caiC (b0037), carnitine--CoA ligase: experimental (RegulonDB)
  - caiE (b0035), putative transferase CaiE: experimental (RegulonDB)
Operon starting at b2841
  - ygeA (b2840), amino acid racemase YgeA: experimental (RegulonDB)
  - araE (b2841), arabinose:H(+) symporter: site TTATGTGATGGATATTCCAATT, experimental (RegulonDB)
- yeiW (b4502), putative metal-chelating domain-containing protein YeiW: site CAAAAGTGCGAATACCACTTGC, experimental (RegulonDB)
Operon starting at b0108
  - ppdD (b0108), prepilin-type N-terminal cleavage/methylation domain-containing protein PpdD: site ATTTGCGAGGCGTTACGAAGAA, experimental (RegulonDB)
  - hofC (b0106), inner membrane protein HofC: experimental (RegulonDB)
  - hofB (b0107), T2SSE family protein: experimental (RegulonDB)
- cstA (b0598), pyruvate transporter CstA: site CGGAGTGATCGAGTTAACATTG, experimental (RegulonDB)
Operon starting at b0113
  - aceF (b0115), pyruvate dehydrogenase E2 subunit: experimental (RegulonDB)
  - pdhR (b0113), DNA-binding transcriptional dual regulator PdhR: site AAGTTTGAATTGTTACAAAAAG and ATTTGTGCATAGTTACAACTTT and TTTCATGATTTCAATCAAAACC and TTATATATGTCAAGTTGTTAAA and AGTTGTTAAAATGTGCACAGTT and AAATGTGCACAGTTTCATGATT, experimental (RegulonDB)
  - aceE (b0114), pyruvate dehydrogenase E1 component: experimental (RegulonDB)
- ompF (b0929), outer membrane porin F: site AAGTGCTACAAAGATAAAGATT and ATATGTAACCAAAAGTAAAATT and CTTTGTGAACACCGTCATATTT, experimental (RegulonDB)
- rhaT (b3907), rhamnose/lyxose:H(+) symporter: site AGATGTGAAGCAAATCACCCAC, experimental (RegulonDB)
Operon starting at b0681
  - chiP (b0681), chitooligosaccharide outer membrane channel: site TGTGCGGTTGCTCATG, experimental (RegulonDB)
  - chiQ (b0682), lipoprotein ChiQ: experimental (RegulonDB)
- oxyR (b3961), DNA-binding transcriptional dual regulator OxyR: experimental (RegulonDB)
- hupB (b0440), DNA-binding protein HU-beta: site AATAGTGACCTCGCGCAAAATG, experimental (RegulonDB)
Operon starting at b4322
  - uxuB (b4323), D-mannonate oxidoreductase: experimental (RegulonDB)
  - uxuA (b4322), D-mannonate dehydratase: site GGATGTGACATTCATCGCAACA and ATTGGTTAACCACATCACAAGA, experimental (RegulonDB)
- araC (b0064), DNA-binding transcriptional dual regulator AraC: site AAGTGTGACGCCGTGCAAATAA, experimental (RegulonDB)
Operon starting at b1530
  - marA (b1531), DNA-binding transcriptional dual regulator MarA: experimental (RegulonDB)
  - marB (b1532), multiple antibiotic resistance protein MarB: experimental (RegulonDB)
  - marR (b1530), DNA-binding transcriptional repressor MarR: site AAACGTGGCATCGGTCAATTCA, experimental (RegulonDB)
Operon starting at b3225
  - nanK (b3222), N-acetylmannosamine kinase: experimental (RegulonDB)
  - yhcH (b3221), N-acetylneuraminate anomerase: experimental (RegulonDB)
  - nanT (b3224), N-acetylneuraminate:H(+) symporter: experimental (RegulonDB)
  - nanE (b3223), putative N-acetylmannosamine-6-phosphate 2-epimerase: experimental (RegulonDB)
  - nanA (b3225), N-acetylneuraminate lyase: site TAATGCGATCTGCTTCACTAAA, experimental (RegulonDB)
Operon starting at b2742
  - rpoS (b2741), RNA polymerase sigma factor RpoS: site CGCTGTGACCGTGGTCGCAGTT and TGTGCAGGCTTGATCACAACTC, experimental (RegulonDB)
- galS (b2151), DNA-binding transcriptional dual regulator GalS: site CTTCGTGAATCGAGTCACAGCA, experimental (RegulonDB)
Operon starting at b2146
  - preT (b2146), dihydropyrimidine dehydrogenase (NAD(+)) subunit PreT: site ATTTGTGAATCTTTTCACAGTT, experimental (RegulonDB)
  - preA (b2147), dihydropyrimidine dehydrogenase (NAD(+)) subunit PreA: experimental (RegulonDB)
- argG (b3172), argininosuccinate synthetase: site TATAGTGATCCACGCCACATTT, experimental (RegulonDB)
Operon starting at b2583
  - patZ (b2584), peptidyl-lysine N-acetyltransferase: site TTACCCGCTTTAAAACACGCTA and ACATCTGGGTAGCATCACAGCA, experimental (RegulonDB)
Operon starting at b2927
  - fbaA (b2925), fructose-bisphosphate aldolase class II: experimental (RegulonDB)
  - epd (b2927), D-erythrose-4-phosphate dehydrogenase: site TTATCTGACTCACATCACACTT, experimental (RegulonDB)
  - pgk (b2926), phosphoglycerate kinase: experimental (RegulonDB)
- yeiP (b2171), elongation factor P-like protein YeiP: site GCAAGTGGTATTCGCACTTTTG, experimental (RegulonDB)
- fiu (b0805), Fe catecholate outer membrane transporter Fiu: site TTATTTGTAGATGGTTGCAGTA, experimental (RegulonDB)
- gltA (b0720), citrate synthase: site TATCGTGACCTGGATCACTGTT, experimental (RegulonDB)
- nupC (b2393), nucleoside:H(+) symporter NupC: site AAATGTATGACAGATCACTATT and TAGTGTGTGTCAGATCTCGTTT, experimental (RegulonDB)
- exuT (b3093), hexuronate transporter: site AAAGGTGAGAGCCATCACAAAT and TTTCGTGAGTTAGATCAATAAA, experimental (RegulonDB)
- galP (b2943), galactose:H(+) symporter: site TGATGTGATTTGCTTCACATCT, experimental (RegulonDB)
Operon starting at b1512
  - lsrK (b1511), autoinducer-2 kinase: experimental (RegulonDB)
  - lsrR (b1512), DNA-binding transcriptional repressor LsrR: site ATCTGTGATGGCAACCACAGTT and AATTGTGATCTATTCGTCGGAA, experimental (RegulonDB)
Operon starting at b4069
  - actP (b4067), acetate/glycolate:cation symporter: experimental (RegulonDB)
  - yjcH (b4068), DUF485 domain-containing inner membrane protein YjcH: experimental (RegulonDB)
  - acs (b4069), acetyl-CoA synthetase (AMP-forming): site ATTTGGGCGACAGATCACGCAA and ATTTTTGAAGGTCAGCAACAAA, experimental (RegulonDB)
- agp (b1002), glucose-1-phosphatase: site CATTGTTATTAGTCTCACACTT, experimental (RegulonDB)
Operon starting at b4123
  - dcuB (b4123), anaerobic C4-dicarboxylate transporter DcuB: site CTTTAGCAAATACCTCACAGTG, experimental (RegulonDB)
  - fumB (b4122), fumarase B: experimental (RegulonDB)
- uxaB (b1521), tagaturonate reductase: site AAGTGTGGCGCGGATCATGGTT, experimental (RegulonDB)
- udp (b3831), uridine phosphorylase: site TTATGTGATTTGCATCACTTTT, experimental (RegulonDB); site CATGGTGATGAGTATCACGAAA, experimental (RegulonDB)
Operon starting at b3599
  - mtlR (b3601), transcriptional repressor MtlR: experimental (RegulonDB)
  - mtlA (b3599), mannitol-specific PTS enzyme IICBA component: site AACATGCTGTAGATCACATCAG and TCTTGTGATTCAGATCACAAAG and AAATGTGACACTACTCACATTT and TTTTGTGATGAACGTCACGTCA and TTATGTGATTGATATCACACAA, experimental (RegulonDB)
  - mtlD (b3600), mannitol-1-phosphate 5-dehydrogenase: experimental (RegulonDB)
Operon starting at b1612
  - fumA (b1612), fumarase A: site TTGTTTGACATTGTTCTCTCAC and AAAAGTCGTACTAGTCTCAGTTT and TAATGTGGAAATTAATCCCACT and CCCTGTTTTAATGTGGAAATTA and AAGTATTATGCGCAGCACAGCC, experimental (RegulonDB)
  - fumC (b1611), fumarase C: site TGGCGTGAGCAATATCACGACC, experimental (RegulonDB); site TTGTGTGAGTTGTATCTGCTGG, experimental (RegulonDB)
Operon starting at b4139
  - aspA (b4139), aspartate ammonia-lyase: site ATTTGTGAAATAGATCACCGCT, experimental (RegulonDB)
  - dcuA (b4138), C4-dicarboxylate transporter DcuA: experimental (RegulonDB)
Operon starting at b3707
  - tnaA (b3708), tryptophanase: experimental (RegulonDB)
  - tnaC (b3707), tnaAB operon leader peptide: site GATTGTGATTCGATTCACATTT, experimental (RegulonDB)
  - tnaB (b3709), tryptophan:H(+) symporter TnaB: experimental (RegulonDB)
- nadC (b0109), quinolinate phosphoribosyltransferase (decarboxylating): site ATATGTGGTGCTAATACCCGGT, experimental (RegulonDB)
- csiE (b2535), stationary phase-inducible protein CsiE: site ACATTTCTGATGATTAGCATTC, experimental (RegulonDB)
- lgoR (b4357), putative DNA-binding transcriptional regulator LgoR: site TGTGAAAACACAC, experimental (RegulonDB)
- gntP (b4321), fructuronate transporter: site TTATGTAAATTGGTCAACCATT and TGTTGCGATGAATGTCACATCC and TCTTGTGATGTGGTTAACCAAT, experimental (RegulonDB)
- malS (b3571), alpha-amylase: site ATTTGAGAGTTGAATCTCAAAT, experimental (RegulonDB)
- paaZ (b1387), fused 3-oxo-5,6-dehydrosuberyl-CoA semialdehyde dehydrogenase and oxepin-CoA hydrolase: site GGGTGCGAAATCCGTCACAGTT, experimental (RegulonDB)
- trg (b1421), methyl-accepting chemotaxis protein Trg: site AAATGTGACGCAAAGAGGTTTT, experimental (RegulonDB)
- uhpT (b3666), hexose-6-phosphate:phosphate antiporter: site AAAGGTGAGATGCATCACGCTT, experimental (RegulonDB)
- cirA (b2155), Fe-catecholate outer membrane transporter CirA: experimental (RegulonDB)
- ubiG (b2232), bifunctional 3-demethylubiquinone-8 3-O-methyltransferase and 2-octaprenyl-6-hydroxyphenol methylase: experimental (RegulonDB)
- mpl (b4233), UDP-N-acetylmuramate--L-alanyl-gamma-D-glutamyl-meso-2,6-diaminoheptanedioate ligase: site CTCAGGTGAATCGCGCCAGCAA, experimental (RegulonDB)
- glcC (b2980), DNA-binding transcriptional dual regulator GlcC: site ATGTTAAATTGATGTAACATAA, experimental (RegulonDB)
- uxuR (b4324), DNA-binding transcriptional repressor UxuR: experimental (RegulonDB)
- acnB (b0118), AcnB: site TTTTGTAAACAGATTAACACCT, experimental (RegulonDB)
Operon starting at b3076
  - ebgC (b3077), DUF386 domain-containing evolved beta-D-galactosidase subunit beta: experimental (RegulonDB)
  - ebgA (b3076), evolved beta-D-galactosidase subunit alpha: experimental (RegulonDB)
- glgS (b3049), surface composition regulator: site TATATTGTCCCCGATCACACTT, experimental (RegulonDB)
Operon starting at b4119
  - melB (b4120), melibiose:H(+)/Na(+)/Li(+) symporter: experimental (RegulonDB)
  - melA (b4119), alpha-galactosidase: site TTTACTGCTGCTTCACGCAGGA and GACTGCGAGTGGGAGCACGGTT, experimental (RegulonDB)
- ptsG (b1101), glucose-specific PTS enzyme IIBC component: site TATTGTGACATATGTTTTGTCA and AAACGTGATAGCCGTCAAACAA, experimental (RegulonDB)
- caiF (b0034), DNA-binding transcriptional activator CaiF: site AAGCAGGATTTAGCTCACACTT, experimental (RegulonDB)
- ychH (b1205), stress-induced protein: site AATTGTGATCACGCCCGCACAT, experimental (RegulonDB)
- cspD (b0880), DNA replication inhibitor CspD: site AAATTTGAAGCAGTTAACGCTA and GAATGTGACAGATGTCGCTGAT, experimental (RegulonDB)
- idnK (b4268), D-gluconate kinase, thermosensitive: site AATTACAAGGCACATCACGTTA and TGACGTGATCTTCATCACAAAT, experimental (RegulonDB)
- gyrA (b2231), DNA gyrase subunit A: experimental (RegulonDB)
Operon starting at b0904
  - focA (b0904), formate channel FocA: site GAAATTGATATAGATCATATCT, experimental (RegulonDB)
  - pflB (b0903), pyruvate formate-lyase: experimental (RegulonDB)
- hupA (b4000), DNA-binding protein HU-alpha: site AAACGTGATTTAACGCCTGATT, experimental (RegulonDB)
- nmpC (b0553), pseudo: site CAATGTGATTATTTCAAGATGT and ATTTGTGAAGTAGATCTCTATT, experimental (RegulonDB)

Repressed targets (79):
- trxA (b3781), thioredoxin 1: site TAAATGTGTTTTGCTCATAGTG, experimental (RegulonDB)
- speC (b2965), constitutive ornithine decarboxylase: experimental (RegulonDB)
Operon starting at b0190
  - yaeQ (b0190), uncharacterized protein YaeQ: site GAGTGTGGTATAGTCACCTTGC, experimental (RegulonDB)
  - arfB (b0191), peptidyl-tRNA hydrolase, ribosome rescue factor: experimental (RegulonDB)
  - nlpE (b0192), sensor lipoprotein NlpE: experimental (RegulonDB)
Operon starting at b0619
  - dpiB (b0619), sensor histidine kinase DpiB: site CTATGTGAAATAAATCAAAATT, experimental (RegulonDB)
  - dpiA (b0620), DNA-binding transcriptional dual regulator DpiA: experimental (RegulonDB)
Operon starting at b0618
  - citE (b0616), citrate lyase beta subunit: experimental (RegulonDB)
  - citD (b0617), citrate lyase acyl carrier protein: experimental (RegulonDB)
  - citC (b0618), citrate lyase synthetase: site AATTTTGATTTATTTCACATAG, experimental (RegulonDB)
  - citX (b0614), apo-citrate lyase phosphoribosyl-dephospho-CoA transferase: experimental (RegulonDB)
  - citF (b0615), citrate lyase alpha subunit: experimental (RegulonDB)
  - citG (b0613), triphosphoribosyl-dephospho-CoA synthase: experimental (RegulonDB)
Operon starting at b3170
  - rimP (b3170), ribosome maturation factor RimP: site AAATGTGGCGTGGATCACTATA, experimental (RegulonDB)
  - truB (b3166), tRNA pseudouridine(55) synthase: experimental (RegulonDB)
  - rbfA (b3167), 30S ribosome binding factor: experimental (RegulonDB)
  - nusA (b3169), transcription termination/antitermination protein NusA: experimental (RegulonDB)
  - rpsO (b3165), 30S ribosomal subunit protein S15: experimental (RegulonDB)
  - pnp (b3164), polynucleotide phosphorylase: experimental (RegulonDB)
  - infB (b3168), translation initiation factor IF-2beta': experimental (RegulonDB)
- narQ (b2469), sensor histidine kinase NarQ: site ATGAGTGTTGTTATTACCCGAC, experimental (RegulonDB)
Operon starting at b3365
  - nirD (b3366), nitrite reductase (NADH) small subunit: experimental (RegulonDB)
  - cysG (b3368), siroheme synthase: experimental (RegulonDB)
  - nirB (b3365), nitrite reductase (NADH) large subunit: site CTTTGTGATGTGCTTCCTGTTA and GAATTTGATTTACATCAATAAG, experimental (RegulonDB)
  - nirC (b3367), nitrite transporter NirC: experimental (RegulonDB)
Operon starting at b2760
  - casA (b2760), type I-E CRISPR system Cascade subunit CasA: site CCATGAATTTTATTACATAA, experimental (RegulonDB)
  - cas1 (b2755), multifunctional nuclease Cas1: experimental (RegulonDB)
  - casB (b2759), type I-E CRISPR system Cascade subunit CasB: experimental (RegulonDB)
  - casC (b2758), type I-E CRISPR system Cascade subunit CasC: experimental (RegulonDB)
  - casE (b2756), pre-CRISPR RNA endonuclease: experimental (RegulonDB)
  - cas2 (b2754), CRISPR-associated endoribonuclease Cas2: experimental (RegulonDB)
  - casD (b2757), type I-E CRISPR system Cascade subunit CasD: experimental (RegulonDB)
Operon starting at b3517
  - gadA (b3517), glutamate decarboxylase A: site ATTTAAATAACAAAATCCTAAG, experimental (RegulonDB)
  - gadX (b3516), DNA-binding transcriptional dual regulator GadX: experimental (RegulonDB)
Operon starting at b1298
  - puuD (b1298), gamma-glutamyl-gamma-aminobutyrate hydrolase: site CTTTGTGAGATTGAGCATGGAA, experimental (RegulonDB)
  - puuR (b1299), DNA-binding transcriptional repressor PuuR: experimental (RegulonDB)
  - puuC (b1300), gamma-glutamyl-gamma-aminobutyraldehyde dehydrogenase: experimental (RegulonDB)
  - puuB (b1301), gamma-glutamylputrescine oxidase: experimental (RegulonDB)
  - puuE (b1302), 4-aminobutyrate aminotransferase PuuE: experimental (RegulonDB)
- gdhA (b1761), glutamate dehydrogenase: site TTTCTTGCTTACCGTCACATTC, experimental (RegulonDB)
- exuR (b3094), DNA-binding transcriptional repressor ExuR: site TGGCGCAGGAAACACATA, experimental (RegulonDB)
- ompW (b1256), outer membrane protein W: site TGTGATCTATGTAGGA, experimental (RegulonDB)
Operon starting at b4014
  - aceB (b4014), malate synthase A: site AATTGTTTTTGATTTTGCATTT, experimental (RegulonDB)
  - aceA (b4015), isocitrate lyase: experimental (RegulonDB)
  - aceK (b4016), isocitrate dehydrogenase kinase/phosphatase: experimental (RegulonDB)
- ppiA (b3363), peptidyl-prolyl cis-trans isomerase A: site TTCCGTGATCAAAATCACCTCT and AACATTTAAACAGATCACAAAA, experimental (RegulonDB)
- bhsA (b1112), DUF1471 domain-containing multiple stress resistance outer membrane protein BhsA: site GTATGTGATCCAGATCACATCT, experimental (RegulonDB)
Operon starting at b1493
  - gadC (b1492), L-glutamate:4-aminobutyrate antiporter: experimental (RegulonDB)
  - gadB (b1493), glutamate decarboxylase B: site TTTAAATAACAAAATCCTAATG, experimental (RegulonDB)
- comR (b1111), DNA-binding transcriptional repressor ComR: site AGATGTGATCTGGATCACATAC, experimental (RegulonDB)
- metK (b2942), methionine adenosyltransferase: site GAATGAGACACGATTCAAAAAA, experimental (RegulonDB)
- azuC (b4663), small regulatory membrane protein AzuC: site TAATATGACAACCATCACAAAA and TTATGTGATACAAATCACATAA, experimental (RegulonDB)
- sodB (b1656), superoxide dismutase (Fe): site CAATGTCATTCGAATTACCTGC, experimental (RegulonDB)
Operon starting at b4240
  - treB (b4240), trehalose-specific PTS enzyme IIBC component: site CATGGCAGATGACATTTTTGGT, experimental (RegulonDB); site AAACGCAGCGAAGATCACAATT, experimental (RegulonDB)
  - treC (b4239), trehalose-6-phosphate hydrolase: experimental (RegulonDB)
Operon starting at b0907
  - aroA (b0908), 3-phosphoshikimate 1-carboxyvinyltransferase: experimental (RegulonDB)
  - serC (b0907), phosphoserine/phosphohydroxythreonine aminotransferase: site TTGTGTGATGCAAGCCACATTT, experimental (RegulonDB)
Operon starting at b3212
  - gltB (b3212), glutamate synthase subunit GltB: site AATTTTGCGCTAAAGCACATTT, experimental (RegulonDB)
  - gltD (b3213), glutamate synthase subunit GltD: experimental (RegulonDB)
  - gltF (b3214), periplasmic protein GltF: experimental (RegulonDB)
- putP (b1015), proline:Na(+) symporter: site GCAAAAAATGTGAGAGAGTGCA and AAAAATAGTGTCGCTGAGCACT and GTAAATGGTGTGTTAAATCGAT, experimental (RegulonDB)
Operon starting at b0110
  - ampD (b0110), 1,6-anhydro-N-acetylmuramoyl-L-alanine amidase: site ACCGGGTATTAGCACCACATAT, experimental (RegulonDB)
  - ampE (b0111), protein AmpE: experimental (RegulonDB)
- pncB (b0931), nicotinate phosphoribosyltransferase: site TTATTGAACCCCGATCACACCA and AAAGGTTATTTATGACTCAACA, experimental (RegulonDB)
- aaeR (b3243), DNA-binding transcriptional activator AaeR: site TTATGTGATCTAAATCACTTTT, experimental (RegulonDB)
Operon starting at b3512
  - mdtE (b3513), multidrug efflux pump membrane fusion protein MdtE: experimental (RegulonDB)
  - gadE (b3512), DNA-binding transcriptional activator GadE: site AATAATGAAAAGGATGACATAT, experimental (RegulonDB)
  - mdtF (b3514), multidrug efflux pump RND permease MdtF: experimental (RegulonDB)
- cyaA (b3806), adenylate cyclase: site TTAAATTGATCACGTTTTAGAC, experimental (RegulonDB)
- osmY (b4376), osmotically inducible protein Y: site AATTGTGATCTATATTTAACAA and ATTTAACAAAGTGATGACATTT and TGATGACATTTCTGACGGCGTT, experimental (RegulonDB)
Operon starting at b3231
  - rpsI (b3230), 30S ribosomal subunit protein S9: experimental (RegulonDB)
  - rplM (b3231), 50S ribosomal subunit protein L13: site TTTGTGATTTGTGACA, experimental (RegulonDB)
- xseA (b2509), exodeoxyribonuclease VII subunit XseA: site ACATGTGAGCGAGATCAAATTC, experimental (RegulonDB)
- yiaJ (b3574), DNA-binding transcriptional repressor PlaR: site AAGTGTGCCGTAGTTCACGATC, experimental (RegulonDB)
Operon starting at b4406
  - rof (b0189), modulator of Rho-dependent transcription termination: experimental (RegulonDB)
  - yaeP (b4406), PF06786 family protein YaeP: site GCAAGGTGACTATACCACACTC, experimental (RegulonDB)
- psiE (b4030), putative phosphate starvation-inducible protein PsiE: site TAGATCTCCGTCACATTTTTGC, experimental (RegulonDB)
- gcd (b0124), quinoprotein glucose dehydrogenase: site ATGTGTGATCGTCATCACAATT, experimental (RegulonDB)
- sohB (b1272), S49 peptidase family protein: site AAACTGTGAGCCAAAGCGTTGT and AACTGTGAGCCAAAGCGTTGTT, experimental (RegulonDB)

Targets with both effects (27):
- proP (b4111), osmolyte:H(+) symporter ProP: site CATGTGTGAAGTTGATCACAAA, experimental (RegulonDB); site ATGTGTGAAGTTGATCACAAAT, experimental (RegulonDB)
Operon starting at b0759
  - galE (b0759), UDP-glucose 4-epimerase: site AAGTGTGACATGGAATAAATTA, experimental (RegulonDB)
  - galT (b0758), galactose-1-phosphate uridylyltransferase: experimental (RegulonDB)
  - galK (b0757), galactokinase: experimental (RegulonDB)
  - galM (b0756), galactose-1-epimerase: experimental (RegulonDB)
- yhfA (b3356), OsmC family protein YhfA: site TCAGCATGACCCAGGTCGCCTT, experimental (RegulonDB); site AATGTGACGTCCTTTGCATACA, experimental (RegulonDB)
Operon starting at b0344
  - lacA (b0342), galactoside O-acetyltransferase: experimental (RegulonDB)
  - lacY (b0343), lactose permease: experimental (RegulonDB)
  - lacZ (b0344), beta-galactosidase: site AAATTGTTATCCGCTCACAATT and ATGAGTGAGCTAACTCACATTA, experimental (RegulonDB)
- cdd (b2143), cytidine/deoxycytidine deaminase: site TAATGAGATTCAGATCACATAT, experimental (RegulonDB); site AAATTTGCGATGCGTCGCGCAT, experimental (RegulonDB); site ATTTGCGATGCGTCGCGCATTT, experimental (RegulonDB)
Operon starting at b3405
  - envZ (b3404), sensor histidine kinase EnvZ: experimental (RegulonDB)
  - ompR (b3405), DNA-binding transcriptional dual regulator OmpR: site TGTTGATATGATCACGTTATAC, experimental (RegulonDB)
- rpoH (b3461), RNA polymerase sigma factor RpoH: site ATTTTATCCACAAGTTCAATGC, experimental (RegulonDB); site GACCGTGATTTTATCCACAAGT and AAATGTGACATAGAGATGAAAT, experimental (RegulonDB)
Operon starting at b3870
  - glnL (b3869), protein histidine kinase NtrB: experimental (RegulonDB)
  - glnG (b3868), DNA-binding transcriptional dual regulator NtrC: experimental (RegulonDB)
  - glnA (b3870), glutamine synthetase: site TCCGTGAAAGCGATCACAAAGG, experimental (RegulonDB); site AGGCGTTATCATGCGCACCATC and AAAGGCGTTATCATGCGCACCA, experimental (RegulonDB)
Operon starting at b2961
  - nupG (b2964), nucleoside:H(+) symporter NupG: site ATTTGCCACAGGTAACAAAAAA, experimental (RegulonDB); site TTATTTGCCACAGGTAACAAAA, experimental (RegulonDB); site AAATGTTATCCACATCACAATT and CGATGTGAGGAAATTAACATGA, experimental (RegulonDB)
Operon starting at b2415
  - ptsH (b2415), phosphocarrier protein HPr: site TTTTATGATTTGGTTCAATTCT, experimental (RegulonDB); site TTTTGTGGCCTGCTTCAAACTT and TTTTATGATTTGGTTCAATTCT, experimental (RegulonDB)
  - ptsI (b2416), PTS enzyme I: experimental (RegulonDB)
  - crr (b2417), Enzyme IIA(Glc): experimental (RegulonDB)
- crp (b3357), DNA-binding transcriptional dual regulator CRP: site AAGGCGACCTGGGTCATGCTGA, experimental (RegulonDB); site TGTATGCAAAGGACGTCACATT, experimental (RegulonDB)
- malI (b1620), DNA-binding transcriptional repressor MalI: site TTATGTGACAGATAAAACGTTT, experimental (RegulonDB); site TAGTGAGGCATAAATCACATTA, experimental (RegulonDB)
Operon starting at b1594
  - mlc (b1594), DNA-binding transcriptional repressor Mlc: site GCATGTGATTAACAGCACATTT, experimental (RegulonDB)
Operon starting at b0113
  - lpd (b0116), lipoamide dehydrogenase: experimental (RegulonDB); site AATTGTTAACAATTTTGTAAAA, experimental (RegulonDB)
- araJ (b0396), putative transport protein AraJ: site ATTTCACTGCAAACGTACTTTC, experimental (RegulonDB); site TTTTCATACCACCATCACAACC, experimental (RegulonDB)
- pck (b3403), phosphoenolpyruvate carboxykinase (ATP): site CGTGACAGGAATCACG, experimental (RegulonDB); site TGCGATTCCACTCACA, experimental (RegulonDB)
- manA (b1613), mannose-6-phosphate isomerase: site AAACTGAGACTAGTACGACTTTT, experimental (RegulonDB); site AGTGGGATTAATTTCCACATTA and TAATTTCCACATTAAAACAGGG, experimental (RegulonDB)

Targets with no stated sign (10):
Operon starting at b0678
  - nagA (b0677), N-acetylglucosamine-6-phosphate deacetylase: experimental (RegulonDB)
  - nagC (b0676), DNA-binding transcriptional dual regulator NagC: experimental (RegulonDB)
  - nagB (b0678), glucosamine-6-phosphate deaminase: site TTTTGTGAGTTTTGTCACCAAA and AAATTTAATTCGTATCGCAAAT, experimental (RegulonDB)
  - umpH (b0675), UMP phosphatase: experimental (RegulonDB)
- tsx (b0411), nucleoside-specific channel-forming protein Tsx: site GTAATCGATTGCGTTCACGTTT and AAATATGTTTCGTTTCACAGTT, experimental (RegulonDB)
- ycdZ (b1036), inner membrane protein YcdZ: site AAGTGTGATCTACGTCACTCAT and AAATGTGTGCTCGATCTCATTC, experimental (RegulonDB)
- ldtB (b0819), L,D-transpeptidase LdtB: site AAATGTGATTTCGTACACATCT, experimental (RegulonDB)
- nagE (b0679), N-acetylglucosamine-specific PTS enzyme IIABC component: site TTTGGTGACAAAACTCACAAAA and ATTTGCGATACGAATTAAATTT, experimental (RegulonDB)
- cytR (b3934), CytR: site AAGTGTGATGAATATTGAATTT, experimental (RegulonDB)
- ybiT (b0820), putative ATP-binding protein YbiT: site AGATGTGTACGAAATCACATTT, experimental (RegulonDB)
